EC 3.2.1.154: fructan beta-(2,6)-fructosidase (BRENDA) (part 1 of 2)
Reaction: Hydrolysis of terminal, non-reducing (2->6)-linked beta-D-fructofuranose residues in fructans
Class: Hydrolases > Glycosylases > Glycosidases, i.e. enzymes that hydrolyse O- and S-glycosyl compounds
Synonyms: 6-FEH, 6-FEH1, 6-FEHa, 6-fructan exohydrolase, 6-SST, AtcwINV3, beta-(2-6)-fructan exohydrolase, beta-(2-6)-linkage specific fructan-beta-fructosidase, fructan 6-exohydrolase, fructan 6-exohydrolases, levanase, Lp6-FEHa, suc:fructan 6-fructosyltransferase, sucrose:fructan 6-fructosyltransferase, Wfh-sm3
KEGG pathways: Biosynthesis of secondary metabolites; Galactose metabolism; Starch and sucrose metabolism
MetaCyc pathways: sucrose degradation III (sucrose invertase); sucrose degradation V (sucrose alpha-glucosidase)

Protein in Streptococcus mutans: GS-5 [Burne 1987]; ingbritt [Igarashi 1992]
Substrates and products in Streptococcus mutans: inulin + H2O -> fructose + ? (34% of the activity with levan) [Burne 1987]; levan + H2O -> fructose + ? [Burne 1987]; raffinose + H2O -> ? (12% of the activity with levan) [Burne 1987]; sucrose + H2O -> D-fructose + D-glucose (21% of the activity with levan) [Burne 1987]; inulin + H2O -> fructose + ? (13% of the activity with levan) [Igarashi 1992]; levan + H2O -> fructose + ? (exo-type mechanism) [Igarashi 1992]; raffinose + H2O -> ? (5% of the activity with levan) [Igarashi 1992]; sucrose + H2O -> D-fructose + D-glucose (9% of the activity with levan) [Igarashi 1992]
Metals and ions in Streptococcus mutans: Co2+ (slight stimulation) [Burne 1987]; Mn2+ (slight stimulation) [Burne 1987]
Inhibitors (-) in Streptococcus mutans: Ag2+ (1 mM, almost complete inhibition) [Burne 1987]; Cu2+ (1 mM, about 20% inhibition) [Burne 1987]; Hg2+ (0.01 mM, almost complete inhibition) [Burne 1987]; Mg2+ (1 mM, about 20% inhibition) [Burne 1987]; no inhibition by F- or Tris. No evidence of product inhibition by fructose [Burne 1987]; Fe3+ (1 mM, 90% inhibition) [Igarashi 1992]; Hg2+ (1 mM, complete inhibition) [Igarashi 1992]; Zn2+ (1 mM, 70% inhibition) [Igarashi 1992]
Specific activity in Streptococcus mutans: 66.4 µmol/min/mg (enzyme from Streptococcus mutans) [Burne 1987]; 204.5 µmol/min/mg (recombinant enzyme expressed in Escherichia coli) [Burne 1987]; 13.9 µmol/min/mg [Igarashi 1992]
Localisation in Streptococcus mutans: cytoplasm [Burne 1987]; cytoplasmic membrane [Burne 1987]; extracellular [Igarashi 1992]
Source tissue in Streptococcus mutans: culture supernatant [Igarashi 1992]
Subunits in Streptococcus mutans: x * 140000, SDS-PAGE [Burne 1987]; x * 127000, SDS-PAGE [Igarashi 1992]
Molecular weight in Streptococcus mutans: 140000 Da (x * 140000, SDS-PAGE) [Burne 1987]; 127000 Da (x * 127000, SDS-PAGE) [Igarashi 1992]
pH optimum in Streptococcus mutans: 4.5 (sucrose degradation) [Burne 1987]; 5.5 (reaction with levan or inulin) [Burne 1987]; 5 (hydrolysis of sucrose) [Igarashi 1992]; 5.5 (hydrolysis of levan) [Igarashi 1992]; 6 (hydrolysis of inulin) [Igarashi 1992]
pH range in Streptococcus mutans: 4-6 (pH 4.0: about 85% of maximal activity, pH 6.0: about 70% of maximal activity, reaction with sucrose) [Burne 1987]; 4-7 (pH 4.0: about 40% of maximal activity, pH 7.0: about 50% of maximal activity, reaction with levan or inulin) [Burne 1987]
Temperature optimum in Streptococcus mutans: 55 °C (hydrolysis of levan) [Igarashi 1992]
Temperature range in Streptococcus mutans: 55-60 °C (55°C: maximal activity, 60°C: 61% of maximal activity) [Igarashi 1992]
Cloning in Streptococcus mutans: fruA is expressed under its own control in Escherichia coli JM83(pFRU1) [Burne 1987]

Protein in Triticum aestivum: 6-FEH (Q2UXF7) [Van Riet 2006]; cultivars PI 173438 (snow mold-resistant) and Valuevskaya (snow mold-susceptible) [Kawakami 2012]; 6-FEH (Q2UXF7) (doubled haploid lines DH 307 and DH 338 selected from a population of 225 lines derived from a var. Westonia/Kauz cross) [Zhang 2015]; 6-FEH (Q2UXF7) (different cultivars) [Meguro-Maoka 2016]
Substrates and products in Triticum aestivum: 6-kestose + H2O -> sucrose + D-fructose (as active as levan with native enzyme, 85% of the activity with levan with the heterologous enzyme) [Van Riet 2006]; bacterial levan + H2O -> ? [Van Riet 2006]; levanbiose + H2O -> beta-D-fructose (i.e. O-beta-D-fructofuranosyl-(2-6)-beta-D-fructofuranoside. 63% of the activity with levan with the native enzyme, 57% of the activity with levan with the heterologous enzyme) [Van Riet 2006]; phlein + H2O -> ? (95% of the activity levan with native enzyme, 120% of the activity with levan with the heterologous enzyme) [Van Riet 2006]; 1,1-kestotetraose + H2O -> ? (minor hydrolase activity (16% activity compared to 6-kestotriose)) [Kawakami 2012]; 1-kestotriose + H2O -> ? (minor hydrolase activity (8% activity compared to 6-kestotriose)) [Kawakami 2012]; 6-kestotriose + H2O -> ? (preferred substrate (100% activity)) [Kawakami 2012]; graminan + H2O -> ? [Kawakami 2012]; less than 1% activity towards inulin and levan compared to 6-kestotriose (poor invertase activity) [Kawakami 2012]; sucrose + H2O -> D-fructose + D-glucose (2% activity compared to 6-kestotriose) [Kawakami 2012]
Inhibitors (-) in Triticum aestivum: not inhibited by sucrose [Van Riet 2006]
Function in Triticum aestivum: physiological function (the enzyme is associated with degradation of fructans in wheat leaf tissues during inoculation and incubation under snow cover) [Kawakami 2012]; physiological function (absence of strong 6-FEH activity increases (on a fresh weight basis), especially in the lower parts, during the most critical period of the onset of fructan degradation and fructose accumulation under drought. The combined 1-FEH and 6-FEH activities are particularly important during the later stages in drought treated DH 338. FEH dynamics under drought may play a more essential role in var. DH 307 than in var. DH 338) [Zhang 2015]; evolution (plant FEHs are classified into two types: 1-FEH (EC 3.2.1.153) and 6-FEH (EC 3.2.1.154), which hydrolyze a terminal of beta(2->1)-fructosyl linkage and beta(2->6)-fructosyl linkage, respectively) [Meguro-Maoka 2016]; metabolism (regulation of the expression of FEH genes is a crucial factor for overwintering ability of fructan-accumulating cereals andgrasses. The regulation of the expression of FEH genes is a crucial factor for overwintering ability of fructan-accumulating cereals andgrasses. The coordinated expression of FEH genes in wheat is related to the regulation of water-soluble carbohydrate accumulation from autumn to early winter and fructan consumption under snow cover as well as energy supply. Wheat FEHs also play an important role in the varietal difference in freezing tolerance and snow mold resistance. Cooperative expression of 6-FEH and 1-FEH genes might be related to the seasonal changes and varietal difference in mono- and disaccharide contents) [Meguro-Maoka 2016]; physiological function (fructan exohydrolase, FEH, gene plays a key role in fructan metabolism associated with wintering ability, especially for snow mold resistance) [Meguro-Maoka 2016]
Expression in Triticum aestivum: up-regulated (Wfh-sm3 transcripts increase in wheat leaf tissues inoculated with snow mold and incubated under snow cover) [Kawakami 2012]; for variety DH 338, under the drought treatment 1-FEH and 6-FEH activity increases are much less pronounced but increase strongly in the well-watered plants [Zhang 2015]; the transcript levels of 6-FEH increase with decrease in ambient temperatures and the levels decrease under snow in snow mold-resistant cultivars [Meguro-Maoka 2016]
Source tissue in Triticum aestivum: spike [Van Riet 2006]; leaf [Kawakami 2012, Meguro-Maoka 2016]; caryopsis [Zhang 2015]; kernel [Zhang 2015]; absence of strong 6-FEH activity increases (on a fresh weight basis), especially in the lower parts, during the most critical period of the onset of fructan degradation and fructose accumulation under drought. The combined 1-FEH and 6-FEH activities are particularly important during the later stages in drought treated DH 338 [Zhang 2015]; stem [Zhang 2015]; the transcript levels of 6-FEH increase with decrease in ambient temperatures and the levels decrease under snow. Seasonal changes in mRNA levels of FEH genes (1-FEH, 6-KEH, 6&1-FEH, 6-FEH, Wfh-sm3) in crown and leaf tissues of winter wheat sampled in the field from autumn to spring (2009/2010), overview [Meguro-Maoka 2016]; plant crown [Meguro-Maoka 2016]
Subunits in Triticum aestivum: monomer (1 * 70000, SDS-PAGE) [Van Riet 2006]
Molecular weight in Triticum aestivum: 70000 Da (1 * 70000, SDS-PAGE) [Van Riet 2006]
Cloning in Triticum aestivum: expression in Pichia pastoris [Van Riet 2006]; gene FEH-6, real-time PCR quantitative expression analysis [Meguro-Maoka 2016]
Names used in Triticum aestivum: 6-FEH [Kawakami 2012, Zhang 2015, Meguro-Maoka 2016]; 6-fructan exohydrolase [Kawakami 2012]; Wfh-sm3 (the recombinant protein is a 6-fructan exohydrolase with minor 1-fructan exohydrolase activity) [Kawakami 2012]; FEH [Zhang 2015, Meguro-Maoka 2016]; fructan exohydrolase [Zhang 2015, Meguro-Maoka 2016]

Protein in Lolium perenne: studied in [Marx 1997]; D0PQE8 [Lothier 2014]; D0PQE8 (genotype Aberchoice) [Gasperl 2015]
Natural substrates and products in Lolium perenne: 6,6-kestotetraose + H2O -> ? [Lothier 2014]
Substrates and products in Lolium perenne: 1,1-kestotetraose + H2O -> ? (5fold lower activity than with 6,6-kestotetraose) [Marx 1997]; 6,6-kestotetraose + H2O -> ? [Marx 1997]; 1,1-kestotetraose + H2O -> ? (low activity) [Lothier 2014]; 1-kestotriose + H2O -> ? (low activity) [Lothier 2014]; 6-kestotriose + H2O -> ? (best substrate) [Lothier 2014]; 6G-kestotriose + H2O -> ? [Lothier 2014]; fructan + H2O -> ? [Lothier 2014]; levan + H2O -> ? (from Erwinia herbicola) [Lothier 2014]; purification of and assay with fructans from Lolium perenne, overview [Lothier 2014]
Inhibitors (-) in Lolium perenne: sucrose [Marx 1997]; sucrose (the enzyme is 70-90% inhibited by 10-40 mM sucrose) [Lothier 2014]
Function in Lolium perenne: evolution (the enzyme's the catalytic triad is conserved among glycoside hydrolase family 32, GH32, members) [Lothier 2014]; metabolism (6-FEHs are key enzymes associated with perennity of forage species) [Lothier 2014]; physiological function (Lolium perenne is a major forage grass species that accumulates fructans, mainly composed of beta(2,6)-linked fructose units. Fructans are mobilized through strongly increased activities of fructan exohydrolases (FEHs), sustaining regrowth following defoliation. Differences in the regulation of FEH activity among forage grasses influence their tolerance to defoliation) [Lothier 2014]; metabolism (model for fructan and primary carbohydrate metabolism in sink cells of perennial ryegrass, overview) [Gasperl 2015]; physiological function (fructans are polymers of fructose and one of the main constituents of water-soluble carbohydrates in forage grasses and cereal crops of temperate climates. Fructans are involved in cold and drought resistance, regrowth following defoliation and early spring growth, seed filling, they have beneficial effects on human health and are used for industrial processes. Fructan metabolism is under the control of both synthesis by fructosyltransferases (FTs) and breakdown through fructan exohydrolases (FEHs). The accumulation of fructans can be triggered by high sucrose levels and abiotic stress conditions such as drought and cold stress. The activities of enzymes involved in fructan synthesis and breakdown, the expression levels for the corresponding genes and levels for water-soluble carbohydrates are determined following pulse treatments with abscisic acid (ABA), auxin (AUX), ethylene (ET), gibberellic acid (GA), or kinetin (KIN)) [Gasperl 2015]
Expression in Lolium perenne: up-regulated (expression of FEHs following phytohormone treatments, overview. Expression levels of the enzymes involved in fructan breakdown, are determined following pulse treatments with abscisic acid (ABA), auxin (AUX), ethylene (ET), gibberellic acid (GA), or kinetin (KIN). Lp6-FEH level is increased 48 h following ABA treatment. LpFEH expression levels are increased 48 h following ET treatment, but this increase is significant only for Lp6-FEH. Lp6-FEH expression is increased 24 and 48 h (significant) following AUX and KIN treatment compared to the corresponding controls) [Gasperl 2015]
Source tissue in Lolium perenne: stem (enzyme is induced after defoliation) [Marx 1997]; leaf (in elongating leaf bases and mature leaf sheaths) [Lothier 2014]
Post-translational modification in Lolium perenne: glycoprotein [Marx 1997]; glycoprotein (the enzyme contains five potential N-glycosylation sites) [Lothier 2014]
Subunits in Lolium perenne: monomer (1 * 69000, SDS-PAGE) [Marx 1997]
Molecular weight in Lolium perenne: 65000 Da (gel filtration) [Marx 1997]; 69000 Da (1 * 69000, SDS-PAGE) [Marx 1997]
pH optimum in Lolium perenne: 5.1-5.6 [Marx 1997]
Thermal stability in Lolium perenne: temperature stability is increased in the presence of 6,6-kestotetraose [Marx 1997]
Cloning in Lolium perenne: cDNA library screening, gene Lp6-FEHa, DNA and amino acid sequence determination and analysis, phylogenetic analysis [Lothier 2014]; gene 6-FEH, quantitative RT-PCR expression analysis [Gasperl 2015]
Names used in Lolium perenne: beta-(2-6)-linkage specific fructan-beta-fructosidase [Marx 1997]; 6-FEH [Lothier 2014, Gasperl 2015]; 6-FEHa [Lothier 2014]; 6-fructan exohydrolase [Lothier 2014]; Lp6-FEHa [Lothier 2014]; Lp6-FEH [Gasperl 2015]

Protein in Beta vulgaris: cv. Opus [Van den Ende 2003]; 6-FEH (Q70XE6) [Le Roy 2008]
Natural substrates and products in Beta vulgaris: hydrolytic cleavage of terminal fructosyl residues off inulin [Le Roy 2008]
Substrates and products in Beta vulgaris: 1-kestose + H2O -> ? (native enzyme shows 12% of the activity with levan) [Van den Ende 2003]; 6-kestose + H2O -> ? (native enzyme shows 77% of the activity with levan) [Van den Ende 2003]; levan + H2O -> ? [Van den Ende 2003, Le Roy 2008]; levanbiose + H2O -> beta-D-fructose (native enzyme shows 63% of the activity with levan) [Van den Ende 2003]; no activity with sucrose, 1,1-nystose and inulin [Van den Ende 2003]; neokestin + H2O -> ? (native enzyme shows 25% of the activity with levan) [Van den Ende 2003]; neokestose + H2O -> ? (native enzyme shows 93% of the activity with levan) [Van den Ende 2003]; phlein + H2O -> ? (native enzyme shows 84% of the activity with levan) [Van den Ende 2003]; 6-kestose + H2O -> ? [Le Roy 2008]; levansucrase + H2O -> ? (Bacillus subtilis) [Le Roy 2008]; sucrose + H2O -> D-fructose + D-glucose [Le Roy 2008]
Inhibitors (-) in Beta vulgaris: sucrose [Van den Ende 2003]
Ki in Beta vulgaris: 134 mM for sucrose [Van den Ende 2003]
KM in Beta vulgaris: 77 mM for 6-kestose [Van den Ende 2003]
kcat in Beta vulgaris: for sucrose (5 mM substrate: about zero acitivity in wild-type, mutant about 0.1 mol fructose/mol enzyme, at 1000 mM strongly raised activity: 4 mol fructose/mol enzyme) [Le Roy 2008]; for levan (5 mM substrate: wild-type 6-FEH about 2.2 mol fructose/mol enzyme, F233D mutant about 0.4 mol fructose/mol enzyme) [Le Roy 2008]; for 6-kestose (5 mM substrate: wild-type enzyme about 1.8 mol fructose/mol enzyme, mutant about 0.3 mol fructose/mol enzyme) [Le Roy 2008]
Specific activity in Beta vulgaris: 12.5 µmol/min/mg [Van den Ende 2003]
Source tissue in Beta vulgaris: leaf [Van den Ende 2003]; petiole [Van den Ende 2003]; root [Van den Ende 2003]
Variants in Beta vulgaris: F233D (introduction of acidic amino acid in vicinity of acid-base catalyst creating a beta-fructofuranosidase type of enzyme with dual activity against sucrose and levan, generally lower activities against levan and 6-kestose but conserving preference for these substrates over sucrose) [Le Roy 2008]
pH optimum in Beta vulgaris: 5 [Van den Ende 2003]
pH range in Beta vulgaris: 4.3-6.8 (pH 4.3: about 65% of maximal activity, pH 6.8: about 40% of maximal activity) [Van den Ende 2003]
Temperature optimum in Beta vulgaris: 30 °C [Van den Ende 2003]
Temperature range in Beta vulgaris: 18-38 °C (18°C: about 45% of maximal activity, 38°C: about 20% of maximal activity) [Van den Ende 2003]
Cloning in Beta vulgaris: heterologous expression in Pichia pastoris [Van den Ende 2003]; heterologous expression in Pichia pastoris, pPICZalphaA vector [Le Roy 2008]
Names used in Beta vulgaris: 6-FEH [Van den Ende 2003, Le Roy 2008]; fructan 6-exohydrolase [Van den Ende 2003, Le Roy 2008]

Protein in Phleum pratense: FEH (E9RGV6) (cultivar Hokushu) [Tamura 2011]
Substrates and products in Phleum pratense: 1,1,1-kestopentaose + H2O -> ? (18% activity compared to levan) [Tamura 2011]; 1,1-kestotetraose + H2O -> ? (18% activity compared to levan) [Tamura 2011]; 1-kestotriose + H2O -> ? (7% activity compared to levan) [Tamura 2011]; 6-kestotriose + H2O -> ? (25% activity compared to levan) [Tamura 2011]; inulin + H2O -> ? (6% activity compared to levan) [Tamura 2011]; levan + H2O -> ? (100% activity, the enzyme shows 6-FEH activity against levan (mean degree of polymerization is 20) that is 4fold higher than against 6-kestotriose(mean degree of polymerization is 3)) [Tamura 2011]; the enzyme has significant activity against beta(2,1)-linked fructans, but considerably less than against beta(2,6)-linked fructans and shows weak invertase activity [Tamura 2011]; sucrose + H2O -> D-fructose + D-glucose (15% activity with 100 mM sucrose and less than 1% activity with 1 mM sucrose compared to levan) [Tamura 2011]
Inhibitors (-) in Phleum pratense: sucrose (the inhibitory effect of sucrose is 4% at 10 mM sucrose and 23% at 100 mM sucrose) [Tamura 2011]
Function in Phleum pratense: physiological function (the enzyme plays a role in the degradation of fructans and the mobilization of carbon sources for regrowth after defoliation in timothy) [Tamura 2011]
Expression in Phleum pratense: up-regulated (in the stubble of seedlings and in young haplocorms from adult timothy plants, transcripts of 6-FEH1 are significantly increased (about 7fold) within 3 h of defoliation, followed by an increase in fructan 6-exohydrolase activity) [Tamura 2011]
Localisation in Phleum pratense: vacuole [Tamura 2011]
Source tissue in Phleum pratense: seedling [Tamura 2011]
Post-translational modification in Phleum pratense: glycoprotein (the enzyme has five N-glycosylation sites) [Tamura 2011]
Subunits in Phleum pratense: x * 63400, putative mature protein, calculated from amino acid sequence [Tamura 2011]; x * 78000, recombinant enzyme, SDS-PAGE [Tamura 2011]
Molecular weight in Phleum pratense: 63400 Da (x * 63400, putative mature protein, calculated from amino acid sequence) [Tamura 2011]; 78000 Da (x * 78000, recombinant enzyme, SDS-PAGE) [Tamura 2011]
pH optimum in Phleum pratense: 5.5 [Tamura 2011]
Temperature optimum in Phleum pratense: 30 °C (about 30°C) [Tamura 2011]
Temperature range in Phleum pratense: 4-30 °C (the activity of the enzyme remains relatively high even at 4°C, with up to 38% of its activity at 30°C) [Tamura 2011]
pI in Phleum pratense: 5 (putative mature protein, calculated from amino acid sequence) [Tamura 2011]
Cloning in Phleum pratense: expressed in Pichia pastoris strain X-33 [Tamura 2011]
Names used in Phleum pratense: 6-FEH1 [Tamura 2011]; fructan 6-exohydrolase [Tamura 2011]

Protein in Lactiplantibacillus pentosus: B235 [Paludan-Muller 2002]
Substrates and products in Lactiplantibacillus pentosus: 1,1,1-kestose + H2O -> ? (45% of the activity with levan) [Paludan-Muller 2002]; 1,1-kestose + H2O -> ? (39% of the activity with levan) [Paludan-Muller 2002]; 1-kestose + H2O -> ? (12% of the activity with levan) [Paludan-Muller 2002]; garlic fructan + H2O -> ? (60% of the activity with levan) [Paludan-Muller 2002]; inulin + H2O -> ? (9% of the activity with levan) [Paludan-Muller 2002]; levan + H2O -> fructose + ? (best substrate) [Paludan-Muller 2002]; sucrose + H2O -> D-fructose + D-glucose (3% of the activity with levan) [Paludan-Muller 2002]
Inhibitors (-) in Lactiplantibacillus pentosus: Co2+ (4 mM, 32% inhibition) [Paludan-Muller 2002]; Cu2+ (4 mM, 39% inhibition) [Paludan-Muller 2002]; EDTA (4 mM, 60% inhibition) [Paludan-Muller 2002]; Fe2+ (4 mM, 94% inhibition) [Paludan-Muller 2002]; Mg2+ (4 mM, 42% inhibition) [Paludan-Muller 2002]; PCMB (4 mM, complete inhibition) [Paludan-Muller 2002]; Zn2+ (4 mM, 33% inhibition) [Paludan-Muller 2002]
Specific activity in Lactiplantibacillus pentosus: 260.9 µmol/min/mg [Paludan-Muller 2002]
Localisation in Lactiplantibacillus pentosus: extracellular [Paludan-Muller 2002]
Subunits in Lactiplantibacillus pentosus: monomer (1 * 125000, SDS-PAGE) [Paludan-Muller 2002]
Molecular weight in Lactiplantibacillus pentosus: 125000 Da (1 * 125000, SDS-PAGE) [Paludan-Muller 2002]; 126000 Da (gel filtration) [Paludan-Muller 2002]
pH optimum in Lactiplantibacillus pentosus: 5.5 [Paludan-Muller 2002]
pH range in Lactiplantibacillus pentosus: 3.5-7 (pH 3.5: about 55% of maximal activity, pH 7.0: about 60% of maximal activity) [Paludan-Muller 2002]
Temperature optimum in Lactiplantibacillus pentosus: 25 °C [Paludan-Muller 2002]
Temperature range in Lactiplantibacillus pentosus: 10-40 °C (10°C: 60% of maximal activity, 40°C: about 50% of maximal activity) [Paludan-Muller 2002]

Protein in Agave tequilana: cv. Weber Blue [Mellado-Mojica 2017]
Natural substrates and products in Agave tequilana: fructan + H2O -> D-fructose + ? (Agave tequilana fructans) [Mellado-Mojica 2017]; Agave tequilana fructans are a polydisperse mixture of long degree of polymerization (DP) polymers and fructooligosaccharides (FOSs) with both b(2-1) and b(2-6) linkages. This mixture also contains highly branched agavins and graminans, and agavins are the most abundant of all. Agave tequilana fructans exhibit fluctuation of their total reducing sugar content and DP according to the plant age [Mellado-Mojica 2017]
Substrates and products in Agave tequilana: inulin + H2O -> D-fructose + ? [Mellado-Mojica 2017]; hydrolysis of terminal, non-reducing 2,6-linked beta-D-fructofuranose residues in fructans [Mellado-Mojica 2017]
Function in Agave tequilana: metabolism (proposed model for the biosynthesis of fructooligosaccharides (FOSs) in Agave tequilana Weber Blue variety, overview) [Mellado-Mojica 2017]; physiological function (fructan metabolism in Agave tequilana exhibits changes in fructan content, type, degree of polymerization (DP), and molecular structure, overview. Analysis of the specific activities of involved vacuolar fructan active enzymes (FAZY) in Agave tequilana plants of different age and the biosynthesis of fructooligosaccharides (FOSs). Fructan hydrolysis is carried out by FEH enzymes, that remove terminal fructosyl units from fructan chains, to fulfill a diverse set of functions in the plant, such as energy supply during plant growth, maintenance of the osmotic pressure in the vacuoles, and modulation of the oligofructans amounts under oxidative stress and freezing tolerance) [Mellado-Mojica 2017]
Localisation in Agave tequilana: protoplast [Mellado-Mojica 2017]; vacuole [Mellado-Mojica 2017]
Source tissue in Agave tequilana: leaf base [Mellado-Mojica 2017]; 7-year-old plants [Mellado-Mojica 2017]; stem [Mellado-Mojica 2017]
pH optimum in Agave tequilana: 4.5 [Mellado-Mojica 2017]
Temperature optimum in Agave tequilana: 40 °C [Mellado-Mojica 2017]
Purification in Agave tequilana: vacuole isolation from agave mesontle protoplasts [Mellado-Mojica 2017]
Names used in Agave tequilana: 6-FEH [Mellado-Mojica 2017]; FEH [Mellado-Mojica 2017]; fructan 6-exohydrolase [Mellado-Mojica 2017]; fructanexohydrolase [Mellado-Mojica 2017]

Protein in Actinomyces viscosus: ATCC 19246 [Igarashi 1987]
Substrates and products in Actinomyces viscosus: levan + H2O -> ? [Igarashi 1987]; no cleavage of inulin, dextran, sucrsoe, raffinose and melezitose [Igarashi 1987]
Inhibitors (-) in Actinomyces viscosus: BaCl2 (1 mM, 64% inhibition) [Igarashi 1987]; EDTA (1 mM, complete inhibition) [Igarashi 1987]; FeCl3 (1 mM, 70% inhibition) [Igarashi 1987]; HgCl2 (1 mM, complete inhibition) [Igarashi 1987]; MnCl2 (1 mM, 19% inhibition) [Igarashi 1987]; ZnCl2 (1 mM, 93% inhibition) [Igarashi 1987]
Specific activity in Actinomyces viscosus: 851.2 µmol/min/mg [Igarashi 1987]
Source tissue in Actinomyces viscosus: culture supernatant [Igarashi 1987]
Subunits in Actinomyces viscosus: x * 89000, SDS-PAGE [Igarashi 1987]
Molecular weight in Actinomyces viscosus: 89000 Da (x * 89000, SDS-PAGE) [Igarashi 1987]
pH optimum in Actinomyces viscosus: 6 [Igarashi 1987]
pH range in Actinomyces viscosus: 5-7.5 (pH 5.0: about 50% of maximal activity, pH 7.5: about 60% of maximal activity) [Igarashi 1987]
Temperature optimum in Actinomyces viscosus: 45 °C [Igarashi 1987]
Temperature range in Actinomyces viscosus: 35-50 °C (35°C: about 50% of maximal activity, 50°C: about 80% of maximal activity) [Igarashi 1987]
Names used in Actinomyces viscosus: levanase [Igarashi 1987]

Protein in Pachysandra terminalis: 6-SFT (E3PQS3) (Japanese spurge) [Van den Ende 2011]
Substrates and products in Pachysandra terminalis: sucrose + H2O -> D-fructose + D-glucose (in vitro incubations with sucrose as a single substrate show a prominent formation of 6-kestotriose compared to 1-kestotriose and 6G-kestotriose (neokestose) and the formation of 1- and 6-kestotetraose from sucrose and 1-kestotriose) [Van den Ende 2011]
Post-translational modification in Pachysandra terminalis: glycoprotein [Van den Ende 2011]
Subunits in Pachysandra terminalis: heterodimer (1 * 53000 + 1 * 22000, SDS-PAGE) [Van den Ende 2011]
Molecular weight in Pachysandra terminalis: 22000 Da (1 * 53000 + 1 * 22000, SDS-PAGE) [Van den Ende 2011]; 53000 Da (1 * 53000 + 1 * 22000, SDS-PAGE) [Van den Ende 2011]; 70000 Da (gel filtration) [Van den Ende 2011]
pH optimum in Pachysandra terminalis: 5-5.5 [Van den Ende 2011]
pH range in Pachysandra terminalis: 4-6.5 [Van den Ende 2011]
Temperature optimum in Pachysandra terminalis: 20 °C (about 20°C) [Van den Ende 2011]
Temperature range in Pachysandra terminalis: 15-45 °C [Van den Ende 2011]
Cloning in Pachysandra terminalis: expressed in Pichia pastoris [Van den Ende 2011]
Purification in Pachysandra terminalis: ammonium sulfate precipitation, concanavalin A column chromatography, Mono S (pH 4.5) column chromatography and Mono S (pH 4.0) column chromatography [Van den Ende 2011]
Names used in Pachysandra terminalis: 6-SST [Van den Ende 2011]; fructan 6-exohydrolase [Van den Ende 2011]; suc:fructan 6-fructosyltransferase [Van den Ende 2011]; sucrose:fructan 6-fructosyltransferase [Van den Ende 2011]

Protein in Avena sativa: cv. Fulghum [Henson 1996]
Substrates and products in Avena sativa: 1,6G-kestotetraose + H2O -> 1-kestotriose + fructose [Henson 1996]; 6G,1,6-kestopentaose + H2O -> fructose + 6G-kestotriose + ? [Henson 1996]; 6G,6-kestotetraoase + H2O -> fructose + 6G-kestotriose [Henson 1996]; 6G-kestotriose + H2O -> sucrose + fructose [Henson 1996]; inulin + H2O -> ? (11.9% of the activity with 6G,6-kestotetraoase) [Henson 1996]; levan + H2O -> ? (8.5% of the activity with 6G,6-kestotetraoase) [Henson 1996]; no activity with sucrose [Henson 1996]; neokestin + H2O -> ? [Henson 1996]
KM in Avena sativa: the KM-value for neokestin is 2.8% w/v. The Km-value for 6G,6-kestotetraose is 5.6% w/v [Henson 1996]
Subunits in Avena sativa: x * 43000, SDS-PAGE [Henson 1996]
Molecular weight in Avena sativa: 43000 Da (x * 43000, SDS-PAGE) [Henson 1996]
pH optimum in Avena sativa: 4.5-5 (hydrolysis of neokestin) [Henson 1996]
pH range in Avena sativa: 3.5-6.5 (pH 3.5: about 70% of maximal activity, pH 6.5: about 55% of maximal activity, hydrolysis of neokestin) [Henson 1996]
Names used in Avena sativa: 6-FEH [Henson 1996]

References:
[Igarashi 1987] Igarashi, T.; Takahashi, M.; Yamamoto, A.; Etoh, Y.; Takamori, K. Purification and characterization of levanase from Actinomyces viscosus ATCC19246 (1987), Infect. Immun., 55, 3001-3005.
[Burne 1987] Burne, R.A.; Schilling, K.; Bowen, W.H.; Yasbin, R.E. Expression, purification, and characterization of an exo-beta-D-fructosidase of Streptococcus mutans (1987), J. Bacteriol., 169, 4507-4517.
[Igarashi 1992] Igarashi, T.; Yakamoto, A.; Goto, N. Characterization of an exo-beta-D-fructosidase from Streptococcus mutants ingbritt (1992), Microbiol. Immunol., 36, 643-647.
[Henson 1996] Henson, C.A.; Livingston III, D.P. Purification and characterization of an oat fructan exohydrolase that preferentially hydrolyzes beta-2,6-fructans (1996), Plant Physiol., 110, 639-644.
[Van den Ende 2003] Van den Ende, W.; De Coninck, B.; Clerens, S.; Vergauwen, R.; Van Laere, A. Unexpected presence of fructan 6-exohydrolases (6-FEHs) in non-fructan plants: characterization, cloning, mass mapping and functional analysis of a novel 'cell-wall invertase-like' specific 6-FEH from sugar beet (Beta vulgaris L.) (2003), Plant J., 36, 697-710.
[Paludan-Muller 2002] Paludan-Muller, C.; Gram, L.; Rattray, F.P. Purification and characterisation of an extracellular fructan beta-fructosidase from a Lactobacillus pentosus strain isolated from fermented fish (2002), Syst. Appl. Microbiol., 25, 13-20.
[Marx 1997] Marx, S.P.; Nosberger, J.; Frehner, M. Hydrolysis of fructan in grasses: a beta-(2-6)-linkage specific fructan-beta-fructosidase from stubble of Lolium perenne (1997), New Phytol., 135, 279-290.
[Van Riet 2006] Van Riet, L.; Nagaraj, V.; Van den Ende, W.; Clerens, S.; Wiemken, A.; van Laere, A. Purification, cloning and functional characterization of a fructan 6-exohydrolase from wheat (Triticum aestivum L.) (2006), J. Exp. Bot., 57, 213-223.
[Le Roy 2008] Le Roy, K.; Lammens, W.; Van Laere, A.; Van den Ende, W. Influencing the binding configuration of sucrose in the active sites of chicory fructan 1-exohydrolase and sugar beet fructan 6-exohydrolase (2008), New Phytol., 178, 572-580.
[Tamura 2011] Tamura, K.I.; Sanada, Y.; Tase, K.; Komatsu, T.; Yoshida, M. Pp6-FEH1 encodes an enzyme for degradation of highly polymerized levan and is transcriptionally induced by defoliation in timothy (Phleum pratense L.) (2011), J. Exp. Bot., 62, 3421-3431.
[Kawakami 2012] Kawakami, A.; Yoshida, M. Graminan breakdown by fructan exohydrolase induced in winter wheat inoculated with snow mold (2012), J. Plant Physiol., 169, 294-302.
[Van den Ende 2011] Van den Ende, W.; Coopman, M.; Clerens, S.; Vergauwen, R.; Le Roy, K.; Lammens, W.; Van Laere, A. Unexpected presence of graminan- and levan-type fructans in the evergreen frost-hardy eudicot Pachysandra terminalis (Buxaceae): purification, cloning, and functional analysis of a 6-SST/6-SFT enzyme (2011), Plant Physiol., 155, 603-614.
[Lothier 2014] Lothier, J.; Van Laere, A.; Prudhomme, M.P.; Van den Ende, W.; Morvan-Bertrand, A. Cloning and characterization of a novel fructan 6-exohydrolase strongly inhibited by sucrose in Lolium perenne (2014), Planta, 240, 629-643.
[Gasperl 2015] Gasperl, A.; Morvan-Bertrand, A.; Prudhomme, M.P.; van der Graaff, E.; Roitsch, T. Exogenous classic phytohormones have limited regulatory effects on fructan and primary carbohydrate metabolism in perennial ryegrass (Lolium perenne L.) (2015), Front. Plant Sci., 6, 1251 .
[Zhang 2015] Zhang, J.; Chen, W.; Dell, B.; Vergauwen, R.; Zhang, X.; Mayer, J.E.; Van den Ende, W. Wheat genotypic variation in dynamic fluxes of WSC components in different stem segments under drought during grain filling (2015), Front. Plant Sci., 6, 624 .
[Meguro-Maoka 2016] Meguro-Maoka, A.; Yoshida, M. Analysis of seasonal expression levels of wheat fructan exohydrolase (FEH) genes regulating fructan metabolism involved in wintering ability (2016), J. Plant Physiol., 191, 54-62 .
[Mellado-Mojica 2017] Mellado-Mojica, E.; Gonzalez de la Vara, L.E.; Lopez, M.G. Fructan active enzymes (FAZY) activities and biosynthesis of fructooligosaccharides in the vacuoles of Agave tequilana c variety plants of different age (2017), Planta, 245, 265-281 .